Drug: Ketorolac tromethamine (USP)
KEGG drug D00813
Also called: Acular (TN); Toradol (TN)

## Properties
* Formula: C15H13NO3. C4H11NO3
* Exact mass: 376.1634
* Mol weight: 376.40

## Efficacy
* Analgesic, Anti-inflammatory, COX inhibitor

## Targets
* PTGS1 (COX1)
* PTGS2 (COX2)

## Pathways of the targets
* Arachidonic acid metabolism (hsa00590)

## Class
* Anti-inflammatory
* DG01504  Nonsteroidal anti-inflammatory drug (NSAID)
* DG01906  Anti-inflammatory drug, acetic acid derivatives

## Products
* KETOROLAC TROMETHAMINE (A-S Medication Solutions), KETOROLAC TROMETHAMINE (A-S Medication Solutions), KETOROLAC TROMETHAMINE (A-S Medication Solutions), KETOROLAC TROMETHAMINE (A-S Medication Solutions), KETOROLAC TROMETHAMINE (A-S Medication Solutions), KETOROLAC TROMETHAMINE (A-S Medication Solutions), KETOROLAC TROMETHAMINE (A-S Medication Solutions), KETOROLAC TROMETHAMINE (A-S Medication Solutions), KETOROLAC TROMETHAMINE (A-S Medication Solutions), KETOROLAC TROMETHAMINE (A-S Medication Solutions), KETOROLAC TROMETHAMINE (A-S Medication Solutions), KETOROLAC TROMETHAMINE (A-S Medication Solutions), KETOROLAC TROMETHAMINE (ATNAHS PHARMA US LIMITED), KETOROLAC TROMETHAMINE (Advanced Rx Pharmacy of Tennessee), KETOROLAC TROMETHAMINE (Advanced Rx Pharmacy of Tennessee), KETOROLAC TROMETHAMINE (Advanced Rx of Tennessee), KETOROLAC TROMETHAMINE (Ajanta Pharma USA), KETOROLAC TROMETHAMINE (Alembic Pharmaceuticals), KETOROLAC TROMETHAMINE (American Health Packaging), KETOROLAC TROMETHAMINE (Amici Pharma), KETOROLAC TROMETHAMINE (Apotex Corp.), KETOROLAC TROMETHAMINE (Asclemed USA), KETOROLAC TROMETHAMINE (Asclemed USA), KETOROLAC TROMETHAMINE (Asclemed USA), KETOROLAC TROMETHAMINE (Aurobindo Pharma Limited), KETOROLAC TROMETHAMINE (Aurobindo Pharma Limited), KETOROLAC TROMETHAMINE (Baxter Healthcare Corporation), KETOROLAC TROMETHAMINE (Baxter Healthcare Corporation), KETOROLAC TROMETHAMINE (Bionpharma), KETOROLAC TROMETHAMINE (Bryant Ranch Prepack), KETOROLAC TROMETHAMINE (Bryant Ranch Prepack), KETOROLAC TROMETHAMINE (Bryant Ranch Prepack), KETOROLAC TROMETHAMINE (Bryant Ranch Prepack), KETOROLAC TROMETHAMINE (Bryant Ranch Prepack), KETOROLAC TROMETHAMINE (Bryant Ranch Prepack), KETOROLAC TROMETHAMINE (Camber Pharmaceuticals), KETOROLAC TROMETHAMINE (Camber Pharmaceuticals), KETOROLAC TROMETHAMINE (Caplin Steriles Limited), KETOROLAC TROMETHAMINE (Caplin Steriles Limited), KETOROLAC TROMETHAMINE (Cardinal Health 107), KETOROLAC TROMETHAMINE (Cardinal Health 107), KETOROLAC TROMETHAMINE (Cardinal Health 107), KETOROLAC TROMETHAMINE (Cardinal Health 107), KETOROLAC TROMETHAMINE (Cardinal Health 107), KETOROLAC TROMETHAMINE (Chartwell RX), KETOROLAC TROMETHAMINE (Civica), KETOROLAC TROMETHAMINE (Civica), KETOROLAC TROMETHAMINE (DR. REDDY'S LABORATORIES), KETOROLAC TROMETHAMINE (Direct Rx), KETOROLAC TROMETHAMINE (Direct_Rx), KETOROLAC TROMETHAMINE (Direct_rx), KETOROLAC TROMETHAMINE (Eugia US LLC), KETOROLAC TROMETHAMINE (FOSUN PHARMA USA), KETOROLAC TROMETHAMINE (Fresenius Kabi USA), KETOROLAC TROMETHAMINE (Fresenius Kabi USA), KETOROLAC TROMETHAMINE (Fresenius Kabi USA), KETOROLAC TROMETHAMINE (Fresenius Kabi USA), KETOROLAC TROMETHAMINE (GLENMARK PHARMACEUTICALS), KETOROLAC TROMETHAMINE (Gland Pharma Limited), KETOROLAC TROMETHAMINE (Golden State Medical Supply), KETOROLAC TROMETHAMINE (HF Acquisition Co LLC), KETOROLAC TROMETHAMINE (HF Acquisition Co LLC), KETOROLAC TROMETHAMINE (HF Acquisition Co LLC), KETOROLAC TROMETHAMINE (Henry Schein), KETOROLAC TROMETHAMINE (Henry Schein), KETOROLAC TROMETHAMINE (Henry Schein), KETOROLAC TROMETHAMINE (Hikma Pharmaceuticals USA), KETOROLAC TROMETHAMINE (Hospira), KETOROLAC TROMETHAMINE (Injecta Medcial LLC), KETOROLAC TROMETHAMINE (Injecta Medcial LLC), KETOROLAC TROMETHAMINE (Leading Pharma), KETOROLAC TROMETHAMINE (Leading Pharma), KETOROLAC TROMETHAMINE (Major Pharmaceuticals), KETOROLAC TROMETHAMINE (Medical Purchasing Solutions), KETOROLAC TROMETHAMINE (Medical Purchasing Solutions), KETOROLAC TROMETHAMINE (Medical Purchasing Solutions), KETOROLAC TROMETHAMINE (Medical Purchasing Solutions), KETOROLAC TROMETHAMINE (Medical Purchasing Solutions), KETOROLAC TROMETHAMINE (Medical Purchasing Solutions), KETOROLAC TROMETHAMINE (Micro Labs Limited), KETOROLAC TROMETHAMINE (Mylan Pharmaceuticals), KETOROLAC TROMETHAMINE (Nephron Pharmaceuticals Corporation), KETOROLAC TROMETHAMINE (NorthStar Rx LLC), KETOROLAC TROMETHAMINE (Northwind Health Company), KETOROLAC TROMETHAMINE (Northwind Health Company), KETOROLAC TROMETHAMINE (NuCare Pharmaceuticals), KETOROLAC TROMETHAMINE (NuCare Pharmaceuticals), KETOROLAC TROMETHAMINE (NuCare Pharmaceuticals), KETOROLAC TROMETHAMINE (NuCare Pharmaceuticals), KETOROLAC TROMETHAMINE (NuCare Pharmaceuticals), KETOROLAC TROMETHAMINE (NuCare Pharmaceuticals), KETOROLAC TROMETHAMINE (NuCare Pharmaceuticals), KETOROLAC TROMETHAMINE (NuCare Pharmaceuticals), KETOROLAC TROMETHAMINE (Onesource Specialty Pharma Limited), KETOROLAC TROMETHAMINE (Onesource Specialty Pharma Limited), KETOROLAC TROMETHAMINE (PD-Rx Pharmaceuticals), KETOROLAC TROMETHAMINE (PD-Rx Pharmaceuticals), KETOROLAC TROMETHAMINE (Pacific Pharma), KETOROLAC TROMETHAMINE (Preferred Pharmaceuticals), KETOROLAC TROMETHAMINE (Preferred Pharmaceuticals), KETOROLAC TROMETHAMINE (Preferred Pharmaceuticals), KETOROLAC TROMETHAMINE (Preferred Pharmaceuticals), KETOROLAC TROMETHAMINE (ProPharma Distribution), KETOROLAC TROMETHAMINE (ProPharma Distribution), KETOROLAC TROMETHAMINE (Proficient Rx LP), KETOROLAC TROMETHAMINE (Proficient Rx LP), KETOROLAC TROMETHAMINE (Proficient Rx LP), KETOROLAC TROMETHAMINE (Proficient Rx LP), KETOROLAC TROMETHAMINE (Proficient Rx LP), KETOROLAC TROMETHAMINE (Proficient Rx LP), KETOROLAC TROMETHAMINE (REMEDYREPACK), KETOROLAC TROMETHAMINE (REMEDYREPACK), KETOROLAC TROMETHAMINE (REMEDYREPACK), KETOROLAC TROMETHAMINE (REMEDYREPACK), KETOROLAC TROMETHAMINE (REMEDYREPACK), KETOROLAC TROMETHAMINE (REMEDYREPACK), KETOROLAC TROMETHAMINE (REMEDYREPACK), KETOROLAC TROMETHAMINE (Redpharm Drug), KETOROLAC TROMETHAMINE (Redpharm Drug), KETOROLAC TROMETHAMINE (Redpharm Drug), KETOROLAC TROMETHAMINE (Redpharm Drug), KETOROLAC TROMETHAMINE (Redpharm Drug), KETOROLAC TROMETHAMINE (SOLA Pharmaceuticals), KETOROLAC TROMETHAMINE (SOLA Pharmaceuticals), KETOROLAC TROMETHAMINE (ST. MARY'S MEDICAL PARK PHARMACY), KETOROLAC TROMETHAMINE (Sagent Pharmaceuticals), KETOROLAC TROMETHAMINE (Sandoz), KETOROLAC TROMETHAMINE (Sportpharm LLC), KETOROLAC TROMETHAMINE (Sportpharm LLC), KETOROLAC TROMETHAMINE (Sportpharm LLC), KETOROLAC TROMETHAMINE (Sun Pharmaceutical Industries), KETOROLAC TROMETHAMINE (Sun Pharmaceutical Industries), KETOROLAC TROMETHAMINE (Teva Pharmaceuticals USA), KETOROLAC TROMETHAMINE (Zydus Lifesciences Limited), KETOROLAC TROMETHAMINE (Zydus Pharmaceuticals (USA))

## Classification
* Anatomical Therapeutic Chemical (ATC) classification > M MUSCULO-SKELETAL SYSTEM > M01 ANTIINFLAMMATORY AND ANTIRHEUMATIC PRODUCTS > M01A ANTIINFLAMMATORY AND ANTIRHEUMATIC PRODUCTS, NON-STEROIDS > M01AB Acetic acid derivatives and related substances > M01AB15 Ketorolac
* Anatomical Therapeutic Chemical (ATC) classification > S SENSORY ORGANS > S01 OPHTHALMOLOGICALS > S01B ANTIINFLAMMATORY AGENTS > S01BC Antiinflammatory agents, non-steroids > S01BC05 Ketorolac
* USP drug classification > Analgesics > Nonsteroidal Anti-inflammatory Drugs > Ketorolac
* USP drug classification > Ophthalmic Agents > Ophthalmic Anti-inflammatories > Nonsteroidal Anti-Inflammatory Drugs, Ophthalmic > Ketorolac
* Drug groups > Anti-inflammatory > DG01504  Nonsteroidal anti-inflammatory drug (NSAID) > DG01906  Anti-inflammatory drug, acetic acid derivatives > DG00751  Ketorolac
* Drug classes > Anti-inflammatory > DG01504  Nonsteroidal anti-inflammatory drug (NSAID)
* Target-based classification of drugs > Enzymes > Oxidoreductases (EC1) > Prostaglandin synthase > PTGS1 (COX1)
* Target-based classification of drugs > Enzymes > Oxidoreductases (EC1) > Prostaglandin synthase > PTGS2 (COX2)

## Comment
* Nonsteroidal anti-inflammatory drug (NSAID)
* ATC code: M01AB15 S01BC05
* Chemical structure group: DG00751
* Product (DG00751): D00813<US>

## Cross-references
* CAS: 74103-07-4
* PubChem: 7847878
* ChEBI: 6130
* LigandBox: D00813
* J-GLOBAL: J363.314D
